RNF103
Organism: Homo sapiens
Identifier: O00237
Protein name: E3 ubiquitin-protein ligase RNF103

Regulation collected from pathway and interaction resources:
- BIRC6+RPS27A complex activates RNF103 [SIGNOR; PMID 34199813]
- BIRC6+UBA52 complex activates RNF103 [SIGNOR; PMID 34199813]
- BIRC6+UBB complex activates RNF103 [SIGNOR; PMID 34199813]
- BIRC6+UBC complex activates RNF103 [SIGNOR; PMID 34199813]
- RPS27A+UBE2A complex activates RNF103 [SIGNOR; PMID 34199813]
- RPS27A+UBE2B complex activates RNF103 [SIGNOR; PMID 34199813]
- RPS27A+UBE2C complex activates RNF103 [SIGNOR; PMID 34199813]
- RPS27A+UBE2D1 complex activates RNF103 [SIGNOR; PMID 34199813]
- RPS27A+UBE2D2 complex activates RNF103 [SIGNOR; PMID 34199813]
- RPS27A+UBE2D3 complex activates RNF103 [SIGNOR; PMID 34199813]
- RPS27A+UBE2D4 complex activates RNF103 [SIGNOR; PMID 34199813]
- RPS27A+UBE2E1 complex activates RNF103 [SIGNOR; PMID 34199813]
- RPS27A+UBE2E2 complex activates RNF103 [SIGNOR; PMID 34199813]
- RPS27A+UBE2E3 complex activates RNF103 [SIGNOR; PMID 34199813]
- RPS27A+UBE2G1 complex activates RNF103 [SIGNOR; PMID 34199813]
- RPS27A+UBE2G2 complex activates RNF103 [SIGNOR; PMID 34199813]
- RPS27A+UBE2H complex activates RNF103 [SIGNOR; PMID 34199813]
- RPS27A+UBE2I complex activates RNF103 [SIGNOR; PMID 34199813]
- RPS27A+UBE2J1 complex activates RNF103 [SIGNOR; PMID 34199813]
- RPS27A+UBE2J2 complex activates RNF103 [SIGNOR; PMID 34199813]
- RPS27A+UBE2K complex activates RNF103 [SIGNOR; PMID 34199813]
- RPS27A+UBE2L3 complex activates RNF103 [SIGNOR; PMID 34199813]
- RPS27A+UBE2L5 complex activates RNF103 [SIGNOR; PMID 34199813]
- RPS27A+UBE2L6 complex activates RNF103 [SIGNOR; PMID 34199813]
- RPS27A+UBE2M complex activates RNF103 [SIGNOR; PMID 34199813]
- RPS27A+UBE2N complex activates RNF103 [SIGNOR; PMID 34199813]
- RPS27A+UBE2NL complex activates RNF103 [SIGNOR; PMID 34199813]
- RPS27A+UBE2Q1 complex activates RNF103 [SIGNOR; PMID 34199813]
- RPS27A+UBE2Q2 complex activates RNF103 [SIGNOR; PMID 34199813]
- RPS27A+UBE2R2 complex activates RNF103 [SIGNOR; PMID 34199813]
- RPS27A+UBE2S complex activates RNF103 [SIGNOR; PMID 34199813]
- RPS27A+UBE2T complex activates RNF103 [SIGNOR; PMID 34199813]
- RPS27A+UBE2U complex activates RNF103 [SIGNOR; PMID 34199813]
- RPS27A+UBE2V1 complex activates RNF103 [SIGNOR; PMID 34199813]
- RPS27A+UBE2V2 complex activates RNF103 [SIGNOR; PMID 34199813]
- RPS27A+UBE2W complex activates RNF103 [SIGNOR; PMID 34199813]
- RPS27A+UBE2Z complex activates RNF103 [SIGNOR; PMID 34199813]
- UBA52+UBE2A complex activates RNF103 [SIGNOR; PMID 34199813]
- UBA52+UBE2B complex activates RNF103 [SIGNOR; PMID 34199813]
- UBA52+UBE2C complex activates RNF103 [SIGNOR; PMID 34199813]
- UBA52+UBE2D1 complex activates RNF103 [SIGNOR; PMID 34199813]
- UBA52+UBE2D2 complex activates RNF103 [SIGNOR; PMID 34199813]
- UBA52+UBE2D3 complex activates RNF103 [SIGNOR; PMID 34199813]
- UBA52+UBE2D4 complex activates RNF103 [SIGNOR; PMID 34199813]
- UBA52+UBE2E1 complex activates RNF103 [SIGNOR; PMID 34199813]
- UBA52+UBE2E2 complex activates RNF103 [SIGNOR; PMID 34199813]
- UBA52+UBE2E3 complex activates RNF103 [SIGNOR; PMID 34199813]
- UBA52+UBE2G1 complex activates RNF103 [SIGNOR; PMID 34199813]
- UBA52+UBE2G2 complex activates RNF103 [SIGNOR; PMID 34199813]
- UBA52+UBE2H complex activates RNF103 [SIGNOR; PMID 34199813]
- UBA52+UBE2I complex activates RNF103 [SIGNOR; PMID 34199813]
- UBA52+UBE2J1 complex activates RNF103 [SIGNOR; PMID 34199813]
- UBA52+UBE2J2 complex activates RNF103 [SIGNOR; PMID 34199813]
- UBA52+UBE2K complex activates RNF103 [SIGNOR; PMID 34199813]
- UBA52+UBE2L3 complex activates RNF103 [SIGNOR; PMID 34199813]
- UBA52+UBE2L5 complex activates RNF103 [SIGNOR; PMID 34199813]
- UBA52+UBE2L6 complex activates RNF103 [SIGNOR; PMID 34199813]
- UBA52+UBE2M complex activates RNF103 [SIGNOR; PMID 34199813]
- UBA52+UBE2N complex activates RNF103 [SIGNOR; PMID 34199813]
- UBA52+UBE2NL complex activates RNF103 [SIGNOR; PMID 34199813]
- UBA52+UBE2Q1 complex activates RNF103 [SIGNOR; PMID 34199813]
- UBA52+UBE2Q2 complex activates RNF103 [SIGNOR; PMID 34199813]
- UBA52+UBE2R2 complex activates RNF103 [SIGNOR; PMID 34199813]
- UBA52+UBE2S complex activates RNF103 [SIGNOR; PMID 34199813]
- UBA52+UBE2T complex activates RNF103 [SIGNOR; PMID 34199813]
- UBA52+UBE2U complex activates RNF103 [SIGNOR; PMID 34199813]
- UBA52+UBE2V1 complex activates RNF103 [SIGNOR; PMID 34199813]
- UBA52+UBE2V2 complex activates RNF103 [SIGNOR; PMID 34199813]
- UBA52+UBE2W complex activates RNF103 [SIGNOR; PMID 34199813]
- UBA52+UBE2Z complex activates RNF103 [SIGNOR; PMID 34199813]
- UBB+UBE2A complex activates RNF103 [SIGNOR; PMID 34199813]
- UBB+UBE2B complex activates RNF103 [SIGNOR; PMID 34199813]
- UBB+UBE2C complex activates RNF103 [SIGNOR; PMID 34199813]
- UBB+UBE2D1 complex activates RNF103 [SIGNOR; PMID 34199813]
- UBB+UBE2D2 complex activates RNF103 [SIGNOR; PMID 34199813]
- UBB+UBE2D3 complex activates RNF103 [SIGNOR; PMID 34199813]
- UBB+UBE2D4 complex activates RNF103 [SIGNOR; PMID 34199813]
- UBB+UBE2E1 complex activates RNF103 [SIGNOR; PMID 34199813]
- UBB+UBE2E2 complex activates RNF103 [SIGNOR; PMID 34199813]
- UBB+UBE2E3 complex activates RNF103 [SIGNOR; PMID 34199813]
- UBB+UBE2G1 complex activates RNF103 [SIGNOR; PMID 34199813]
- UBB+UBE2G2 complex activates RNF103 [SIGNOR; PMID 34199813]
- UBB+UBE2H complex activates RNF103 [SIGNOR; PMID 34199813]
- UBB+UBE2I complex activates RNF103 [SIGNOR; PMID 34199813]
- UBB+UBE2J1 complex activates RNF103 [SIGNOR; PMID 34199813]
- UBB+UBE2J2 complex activates RNF103 [SIGNOR; PMID 34199813]
- UBB+UBE2K complex activates RNF103 [SIGNOR; PMID 34199813]
- UBB+UBE2L3 complex activates RNF103 [SIGNOR; PMID 34199813]
- UBB+UBE2L5 complex activates RNF103 [SIGNOR; PMID 34199813]
- UBB+UBE2L6 complex activates RNF103 [SIGNOR; PMID 34199813]
- UBB+UBE2M complex activates RNF103 [SIGNOR; PMID 34199813]
- UBB+UBE2N complex activates RNF103 [SIGNOR; PMID 34199813]
- UBB+UBE2NL complex activates RNF103 [SIGNOR; PMID 34199813]
- UBB+UBE2Q1 complex activates RNF103 [SIGNOR; PMID 34199813]
- UBB+UBE2Q2 complex activates RNF103 [SIGNOR; PMID 34199813]
- UBB+UBE2R2 complex activates RNF103 [SIGNOR; PMID 34199813]
- UBB+UBE2S complex activates RNF103 [SIGNOR; PMID 34199813]
- UBB+UBE2T complex activates RNF103 [SIGNOR; PMID 34199813]
- UBB+UBE2U complex activates RNF103 [SIGNOR; PMID 34199813]
- UBB+UBE2V1 complex activates RNF103 [SIGNOR; PMID 34199813]
- UBB+UBE2V2 complex activates RNF103 [SIGNOR; PMID 34199813]
- UBB+UBE2W complex activates RNF103 [SIGNOR; PMID 34199813]
- UBB+UBE2Z complex activates RNF103 [SIGNOR; PMID 34199813]
- UBC+UBE2A complex activates RNF103 [SIGNOR; PMID 34199813]
- UBC+UBE2B complex activates RNF103 [SIGNOR; PMID 34199813]
- UBC+UBE2C complex activates RNF103 [SIGNOR; PMID 34199813]
- UBC+UBE2D1 complex activates RNF103 [SIGNOR; PMID 34199813]
- UBC+UBE2D2 complex activates RNF103 [SIGNOR; PMID 34199813]
- UBC+UBE2D3 complex activates RNF103 [SIGNOR; PMID 34199813]
- UBC+UBE2D4 complex activates RNF103 [SIGNOR; PMID 34199813]
- UBC+UBE2E1 complex activates RNF103 [SIGNOR; PMID 34199813]
- UBC+UBE2E2 complex activates RNF103 [SIGNOR; PMID 34199813]
- UBC+UBE2E3 complex activates RNF103 [SIGNOR; PMID 34199813]
- UBC+UBE2G1 complex activates RNF103 [SIGNOR; PMID 34199813]
- UBC+UBE2G2 complex activates RNF103 [SIGNOR; PMID 34199813]
- UBC+UBE2H complex activates RNF103 [SIGNOR; PMID 34199813]
- UBC+UBE2I complex activates RNF103 [SIGNOR; PMID 34199813]
- UBC+UBE2J1 complex activates RNF103 [SIGNOR; PMID 34199813]
- UBC+UBE2J2 complex activates RNF103 [SIGNOR; PMID 34199813]
- UBC+UBE2K complex activates RNF103 [SIGNOR; PMID 34199813]
- UBC+UBE2L3 complex activates RNF103 [SIGNOR; PMID 34199813]
- UBC+UBE2L5 complex activates RNF103 [SIGNOR; PMID 34199813]
- UBC+UBE2L6 complex activates RNF103 [SIGNOR; PMID 34199813]
- UBC+UBE2M complex activates RNF103 [SIGNOR; PMID 34199813]
- UBC+UBE2N complex activates RNF103 [SIGNOR; PMID 34199813]
- UBC+UBE2NL complex activates RNF103 [SIGNOR; PMID 34199813]
- UBC+UBE2Q1 complex activates RNF103 [SIGNOR; PMID 34199813]
- UBC+UBE2Q2 complex activates RNF103 [SIGNOR; PMID 34199813]
- UBC+UBE2R2 complex activates RNF103 [SIGNOR; PMID 34199813]
- UBC+UBE2S complex activates RNF103 [SIGNOR; PMID 34199813]
- UBC+UBE2T complex activates RNF103 [SIGNOR; PMID 34199813]
- UBC+UBE2U complex activates RNF103 [SIGNOR; PMID 34199813]
- UBC+UBE2V1 complex activates RNF103 [SIGNOR; PMID 34199813]
- UBC+UBE2V2 complex activates RNF103 [SIGNOR; PMID 34199813]
- UBC+UBE2W complex activates RNF103 [SIGNOR; PMID 34199813]
- UBC+UBE2Z complex activates RNF103 [SIGNOR; PMID 34199813]
- AR (Androgen receptor) regulates transcription of RNF103 [HTRIdb; PMID 20610535]
- Binding partners, no direction known: UBE2E2 [HINT, Lit-BM-17; PMID 18615712, 25224329]; UBE2N [HINT, Lit-BM-17; PMID 16215985, 18615712, 19690564]

Intercellular roles and location: intracellular, transmembrane